Pseudomonas aeruginosa UCBPP-PA14 (BioModels MODEL2106110001): Riboflavin metabolism
Organism: Pseudomonas aeruginosa UCBPP-PA14
9 reactions and 6 genes.

1. 5-amino-6-(5-phosphoribosylamino)uracil reductase (rxn02474), EC 1.1.1.193
   NADP + 5-Amino-6--5-phosphoribitylaminouracil <=> NADPH + H+ + 5-Amino-6--5-phosphoribosylaminouracil  (cytosol)
   Genes: ribD
   Rhea 17845, 17846; KEGG R03458; MetaNetX MNXR745

2. GTP cyclohydrolase II (25drapp) (rxn00300), EC 3.5.4.25
   3 H2O + GTP => PPi + Formate + 2 H+ + 2,5-Diamino-6-(5'-phosphoribosylamino)-4-pyrimidineone  (cytosol)
   Genes: ribB or ribA
   Rhea 23704, 23705; KEGG R00425; MetaNetX MNXR2835

3. diaminohydroxyphosphoribosylaminopyrimidine deaminase (rxn02475), EC 3.5.4.26
   H2O + H+ + 2,5-Diamino-6-(5'-phosphoribosylamino)-4-pyrimidineone => NH3 + 5-Amino-6--5-phosphoribosylaminouracil  (cytosol)
   Genes: ribD
   KEGG R03459

4. pyrimidine phosphatase (rxn05039), EC 3.1.3.-, 3.1.3.104
   H2O + 5-Amino-6--5-phosphoribitylaminouracil => Phosphate + H+ + 4--1-D-Ribitylamino-5-aminouracil  (cytosol)
   KEGG R07280
   Note: *JAB 09/25/14 - while fixing subsystem, noticed very erroneous GPR assignment, removed PA1376 with no replacement

5. riboflavin synthase (rxn03080), EC 2.5.1.9
   4--1-D-Ribitylamino-5-aminouracil + 3-4-dihydroxy-2-butanone4-phosphate <=> 2 H2O + Phosphate + H+ + 6-7-Dimethyl-8--1-D-ribityllumazine  (cytosol)
   Genes: ribE
   KEGG R04457

6. riboflavin synthase (rxn00048), EC 2.5.1.9
   2 6-7-Dimethyl-8--1-D-ribityllumazine => Riboflavin + 4--1-D-Ribitylamino-5-aminouracil  (cytosol)
   Genes: ribC and ribE
   KEGG R00066

7. Riboflavin kinase (rxn00392), EC 2.7.1.26
   ATP + Riboflavin <=> ADP + FMN  (cytosol)
   Genes: ribF
   Rhea 14357, 14358; KEGG R00549; MetaNetX MNXR69844

8. FMN adenylyltransferase (rxn00122), EC 2.7.7.2
   ATP + FMN => PPi + FAD  (cytosol)
   Genes: ribF
   Rhea 17237, 17238; KEGG R00161; MetaNetX MNXR81572

9. 3,4 Dihydroxy-2-butanone-4-phosphate synthase (rxn13905), EC 4.1.99.12
   ribose-5-phosphate => Formate + H+ + 3-4-dihydroxy-2-butanone4-phosphate  (cytosol)
   Genes: ribB

Genes: ribD, ribF, ribB, ribA, ribC, ribE